One subsystem of iE2348C_1286, a genome-scale metabolic model of Escherichia coli O127:H6 str. E2348/69: 10 reactions and 13 genes.

- L-Alanine ⇌ D-Alanine in the cytosol. Alanine racemase (EC 5.1.1.1), encoded by E2348C_RS06970 or E2348C_RS23510.
- D-Alanine + FAD + H2O → FADH2 + Ammonium + Pyruvate in the cytosol. D-Amino acid dehydrogenase (EC 1.4.99.1), encoded by E2348C_RS06965.
- 2-Oxoglutarate + L-Alanine ⇌ L-Glutamate + Pyruvate in the cytosol. L-alanine transaminase (EC 2.6.1.2), encoded by E2348C_RS13020 or E2348C_RS13780.
- 2-Oxoglutarate + L-Aspartate ⇌ L-Glutamate + Oxaloacetate in the cytosol. Aspartate transaminase (EC 2.6.1.1), encoded by E2348C_RS04890.
- L-Asparagine + H2O → L-Aspartate + Ammonium in the periplasm. L-asparaginase (EC 3.5.1.38, 3.5.5.4, 3.5.1.1), encoded by E2348C_RS17205.
- 3-Methyl-2-oxobutanoate + L-Alanine → Pyruvate + L-Valine in the cytosol. Valine-pyruvate aminotransferase (EC 2.6.1.66), encoded by E2348C_RS20525.
- L-Aspartate + ATP + L-Glutamine + H2O → AMP + L-Asparagine + L-Glutamate + H+ + Diphosphate in the cytosol. Asparagine synthase (glutamine-hydrolysing) (EC 6.3.5.4), encoded by asnB [E2348C_RS02950].
- L-Asparagine + H2O → L-Aspartate + Ammonium in the cytosol. L-asparaginase (EC 3.5.1.38, 3.5.5.4, 3.5.1.1), encoded by E2348C_RS10120 or E2348C_RS04175.
- L-Aspartate + ATP + Ammonium → AMP + L-Asparagine + H+ + Diphosphate in the cytosol. Asparagine synthetase (EC 6.3.1.1, 6.3.5.4), encoded by E2348C_RS21725.
- L-Aspartate → Fumarate + Ammonium in the cytosol. L-aspartase (EC 4.3.1.1), encoded by E2348C_RS24040.

Subsystem: Alanine and Aspartate Metabolism